Pulse of morphogenesis: actomyosin dynamics and regulation in epithelia
The pulse of morphogenesis: actomyosin dynamics and regulation in epithelia. Hui Miao, et al. Development. 2020 Sep 1;147(17):dev186502. PMC7490518, F3

Signaling pathways leading to Myosin II activation. Myosin II can be activated by the ROCK, MRCK, Citron kinase and MLCK kinases and is inactivated by Myosin phosphatase. The activation of ROCK is controlled by GPCRs and their downstream G proteins, as well as apical polarity proteins Crumbs (Crb) and Bazooka (Baz), and microtubule networks (MTs). In Drosophila, the ligand Fog binds to GPCRs to activate heterotrimeric G proteins, which in turn bind to different RhoGEFs to activate the Rho1/ROCK/Myosin signaling pathway.

Candidate Drosophila melanogaster genes, from OCR of the figure and alias matching: smog, vi, mts, rho, fog, bo, baz, crb, cr-b
